A compound

Properties
Formula: C28H42O2
Exact mass: 410.3185
Mol weight: 410.63

Reactions
S-Adenosyl-L-methionine + this compound <=> S-Adenosyl-L-homocysteine + alpha-Tocotrienol (R10491, EC 2.1.1.95)
this compound <=> 6-Geranylgeranyl-2,3-dimethylbenzene-1,4-diol (R10624, EC 5.5.1.24)

Pathways
Ubiquinone and other terpenoid-quinone biosynthesis (map00130)
Metabolic pathways (map01100)
Biosynthesis of secondary metabolites (map01110)

Modules
Tocopherol/tocotorienol biosynthesis, homogentisate + phytyl/geranylgeranyl-PP => tocopherol/tocotorienol (M00112)

Classification
Lipids > PR  Prenol lipids > PR02 Quinones and hydroquinones > PR0202 Vitamin E

This compound is gamma-Tocotrienol.
KEGG compound C14155

Cross-references
PubChem: 7846967
ChEBI: 33277
LIPIDMAPS: LMPR02020057
KNApSAcK: C00035101
J-GLOBAL: J13.903C
